MNXR177321: RXN-8794.c

Reaction: H(+) + geranylgeranyl-bacteriopheophytin + NADPH = NADP(+) + dihydrogeranylgeranyl-bacteriopheophytin
Mass and charge balanced.
Compounds:
- H(+) (MNXM1; mnx:PROTON), H, charge 1, SMILES [H+]
- geranylgeranyl-bacteriopheophytin (MNXM731881; seedM:cpd25563), C55H70N4O6, charge 0, SMILES CCC1/C2=C/C3=C(C)C4=C(N3)C(=C(C(=O)OC)C4=O)C3=N/C(=C\C4=C(C)C(=C(C)[O-])C(=[NH+]4)/C=C(\N2)C1C)[C@@H](C)[C@@H]3CCC(=O)OC/C=C(\C)CC/C=C(\C)CC/C=C(\C)CCC=C(C)C
- NADPH (MNXM738702; chebi:57783), C21H26N7O17P3, charge -4, SMILES NC(=O)C1=CN([C@@H]2O[C@H](COP(=O)([O-])OP(=O)([O-])OC[C@H]3O[C@@H](N4C=NC5=C4N=CN=C5N)[C@H](OP(=O)([O-])[O-])[C@@H]3O)[C@@H](O)[C@H]2O)C=CC1
- NADP(+) (MNXM5; chebi:58349), C21H25N7O17P3, charge -3, SMILES NC(=O)C1=CC=C[N+]([C@@H]2O[C@H](COP(=O)([O-])OP(=O)([O-])OC[C@H]3O[C@@H](N4C=NC5=C4N=CN=C5N)[C@H](OP(=O)([O-])[O-])[C@@H]3O)[C@@H](O)[C@H]2O)=C1
- dihydrogeranylgeranyl-bacteriopheophytin (MNXM726831; seedM:cpd25564), C55H72N4O6, charge 0, SMILES CCC1/C2=C/C3=C(C)C4=C(N3)C(=C(C(=O)OC)C4=O)C3=N/C(=C\C4=C(C)C(=C(C)[O-])C(=[NH+]4)/C=C(\N2)C1C)[C@@H](C)[C@@H]3CCC(=O)OC/C=C(\C)CCC[C@H](C)CC/C=C(\C)CCC=C(C)C

The same reaction in each source database:
- ModelSEED rxn25157 (RXN-8794.c): NADPH + H+ + geranylgeranyl-bacteriopheophytin = NADP + dihydrogeranylgeranyl-bacteriopheophytin
